A KEGG ortholog group

## Reactions catalysed
- Androsterone + NAD+ <=> 5alpha-Androstane-3,17-dione + NADH + H+ (R02476)
- Androsterone + NADP+ <=> 5alpha-Androstane-3,17-dione + NADPH + H+ (R02477)
- Androstan-3alpha,17beta-diol + NAD+ <=> Dihydrotestosterone + NADH + H+ (R04330)
- 5alpha-Dihydrodeoxycorticosterone + NADPH + H+ <=> Allotetrahydrodeoxycorticosterone + NADP+ (R08955)
- 5alpha-Pregnane-3,20-dione + NADPH + H+ <=> Allopregnanolone + NADP+ (R08957)
- 5alpha-Pregnan-20alpha-ol-3-one + NADPH + H+ <=> 5alpha-Pregnane-3alpha,20alpha-diol + NADP+ (R08960)
- Androstan-3alpha,17beta-diol + NADP+ <=> Dihydrotestosterone + NADPH + H+ (R08963)
- 5alpha-Pregnan-17alpha-ol-3,20-dione + NADH + H+ <=> 5alpha-Pregnane-3alpha,17alpha-diol-20-one + NAD+ (R13216)
- 5alpha-Pregnan-17alpha-ol-3,20-dione + NADPH + H+ <=> 5alpha-Pregnane-3alpha,17alpha-diol-20-one + NADP+ (R13217)

## Pathways
- Steroid hormone biosynthesis (map00140)
- Metabolic pathways (map01100)
- Chemical carcinogenesis - DNA adducts (map05204)
- Chemical carcinogenesis - reactive oxygen species (map05208)

## Modules
- C19-Steroid hormone biosynthesis (androgen backdoor pathway), pregnenolone => androsterone => dihydrotestosterone (M00977)

## Diseases
- 46,XY gonadal dysgenesis (H00607)

## Functional classification
- Enzymes > 1. Oxidoreductases > 1.1  Acting on the CH-OH group of donors > 1.1.1  With NAD+ or NADP+ as acceptor > 1.1.1.213  3alpha-hydroxysteroid 3-dehydrogenase (Re-specific)
- Enzymes > 1. Oxidoreductases > 1.1  Acting on the CH-OH group of donors > 1.1.1  With NAD+ or NADP+ as acceptor > 1.1.1.357  this ortholog

Name of this ortholog: 3alpha-hydroxysteroid 3-dehydrogenase
KEGG ortholog K00089
Symbol: AKR1C2
EC: 1.1.1.213, 1.1.1.357

## Genes in model organisms
- Homo sapiens (human): AKR1C1, AKR1C2

## Cross-references
- GO: 0047026

## References
- Del Bello B et al. Purification of NADPH-dependent dehydroascorbate reductase from rat liver and its identification with 3 alpha-hydroxysteroid dehydrogenase. Biochem J 304 ( Pt 2):385-90 (1994) PMID:7998972
- Qin KN et al. Molecular cloning of multiple cDNAs encoding human enzymes structurally related to 3 alpha-hydroxysteroid dehydrogenase. J Steroid Biochem Mol Biol 46:673-9 (1993) PMID:8274401
